Text mining of the figure suggests these Homo sapiens genes: HNRNPC, YAP1, TEAD4, RBM4, RBFOX1, PXN, VCL, TNNT2
Text mining of the figure suggests these Mus musculus genes: Hnrnpc, Yap1, Tead4, Rbm4, Rbfox1, Pxn, Vcl, Tnnt2

Caption: (A) In healthy cardiomyocytes, HNRNPC localizes to the nucleus where it promotes skipping of YAP1 exon 4 (left). During heart failure, the ECM undergoes remodeling, and as a result, HNRNPC shuttles to the sarcomere, where it functions in local translation. Because there is less nuclear HNRNPC, YAP1 exon 4 inclusion is increased. When exon 4 is included, YAP1 readily activates TEAD transcription factors, which drive the transcription of Hippo pathway targets (right). This illustration is based on work published in Martino et al.66(B) The transcription factor TEAD4 is alternatively spliced at exon 3. When exon 3 is included, the full-length TEAD4 (TEAD4-FL) is produced. TEAD4-FL contains the DNA-binding domain and YAP1-interacting motif. TEAD4-FL can bind YAP1 and drive transcription of Hippo-YAP1 targets. In cancer, the inclusion of TEAD4 exon 3 is associated with tumor cell proliferation and metastasis (bottom left). The RBP RBM4 binds a CGGCCGG motif within TEAD4 exon 3 and induces its skipping, which results in the production of a short TEAD4 protein isoform (TEAD4-S). Since exon 3 encodes the DNA-binding domain of TEAD4, TEAD4-S protein does not have a DNA-binding domain but retains the YAP1-interacting motif. Thus, TEAD4-S isoforms compete with TEAD4-FL for YAP1 binding. When YAP1 binds TEAD4-S, transcription is not activated, and there is an attenuation of transcription of Hippo-YAP1 targets. As a result, cancer cells expressing high levels of RBM4 exhibit reduced cell proliferation, migration, and apoptosis, and consequently, patients with higher levels of RBM4 have improved chances of cancer survival (right). This illustration is based on results published in Qi et al.69(C) RBFOX1 is upregulated during postnatal heart development and is downregulated in pathological cardiac hypertrophy. Mice overexpressing RBFOX1 present reduced progression of pathological cardiac hypertrophy due to RBFOX1 regulation of alternative splicing. This illustration is based on findings from Gao et al.70(D) RBFOX1 regulates alternative splicing of the pre-mRNAs of two focal adhesion proteins, paxillin (PXN) and vinculin (VCL). When RBFOX1 is depleted, Pxn exon 6 and Vcl exon 19 are skipped, generating PXN and VCL proteins (left), whereas when RBFOX1 is overexpressed, Pxn exon 6 and Vcl exon 19 are included via RBFOX1 binding to a (U)GGAUG motif in the intron downstream of these alternative exons. These alternative splicing events result in the production of extended PXN (ePXN) and metavinculin (MVCL) proteins (right).(E) In cultured H9C2 embryonic cardiomyocytes, the abundance of RBFOX1 regulates cellular morphology, gene expression, and actin cytoskeleton. When RBFOX1 is depleted (left), differentiated cardiomyocytes were more frequently mononuclear when compared to cells expressing endogenous RBFOX1, which became more often multinucleated after differentiation (middle). Moreover, differentiated RBFOX1-depleted cells exhibited reduced expression of myocyte differentiation markers such as myoblast determination protein 1 (MyoD) and cardiac troponin T (Tnnt2). MVcl and ePxn expression was also downregulated at the mRNA level in RBFOX1-depleted cardiomyocytes when compared to differentiating cells with normal RBFOX1 levels. RBFOX1 overexpressing cells (right) were overall more elongated, and VCL was increasingly localized to the plasma membrane (PM) when compared to wild-type cardiomyocytes (middle). Moreover, RBFOX1 overexpressing cells contained notably shortened actin filaments and actin rings when compared to wild-type.The illustrations in (D) and (E) are based on Zorn et al.71
Paper: The bidirectional interplay between RNA processing and mechanotransduction. Gabrielle B. Bais, et al. Cell Rep. 2025 Sep 23;44(9). PMC12490864, F3
Pathway figure: Mechanical forces influence the activity of RBPs
